Pathway figure: Dynamic gene expression profiles of CIK cells involved in the cell cycle and the natural killer cell–mediated cytotoxicity pathway
Paper: A dynamic transcriptomic atlas of cytokine-induced killer cells. Mingyao Meng, et al. J Biol Chem. 2018 Dec 21;293(51):19600-19612. PMC6314136, F6
Text mining of the figure suggests these Homo sapiens genes: RBX1, STAG1, STAG2, SMAD4, SKP2, GSK3B, BUB3, YWHAB, YWHAE, YWHAH, CCND2, CCND3, CDK2, HT, ORC2, ORC3, E2F3, DBF4, ORC4, BID, CASP3, FAS, SMAD2, PCNA, CDC6, CDC45, ITGAL, CD4
Text mining of the figure suggests these Mus musculus genes: Rbx1, Stag1, Stag2, Rad21, Tgfb2, Tgfb3, dp, Smad4, Esp1, Skp2, Gsk3b, tu, Bub3, Ywhab, Ywhae, Ywhah, Ccnd2, Ccnd3, Cdk2, Ht, mc, Orc2, Orc3, E2f3, Dbf4, Orc4, Bid, Casp3, Fas, ras, Smad2, Apk, Pcna, Cdc6, Cdc45, Itgal, cdm, Cd4

Caption: The dynamic gene expression profiles of CIK cells involved in the cell cycle and the natural killer cell–mediated cytotoxicity pathway. A and B, stage-specific expression of individual genes in pathway-orchestrated proliferation and antitumor function of CIK cells.
